One subsystem of Smallbone2013 - Yeast metabolic model with modular rate law (BioModels BIOMD0000000472), a genome-scale metabolic model of Saccharomyces cerevisiae S288C: 2 reactions.
The model assigns no subsystems; reactions are grouped by the KEGG pathway of their KEGG reaction, so a group may be only a fragment of its pathway.

1. myo-inositol 1-phosphatase
   1D-myo-inositol 1-phosphate ⇌ myo-inositol + phosphate  (cell)
   KEGG R01185

2. phosphatidylinositol synthase
   CDP-diacylglycerol + myo-inositol ⇌ 1-phosphatidyl-1D-myo-inositol + CMP  (cell)
   KEGG R01802

Subsystem: Inositol phosphate metabolism